Organism: Mus musculus
Source: PhosphoSitePlus regulatory sites

Modified sites with a known effect (4):
- S3 phosphorylation: _____MPsPLSLCRY | function: protein conformation; enzymatic activity, induced | note: in vitro | PMID 9632642
- S16 phosphorylation: RYLPRELsPSVDSRS | function: protein stabilization; molecular association, regulation | process: cell growth, altered | PMID 10439036
- S25 phosphorylation: SVDSRSCsIPLVAPR | function: enzymatic activity, inhibited | note: in vitro | PMID 9632642
- S232 phosphorylation: DLRCRQAsPHHIGGT | domain Pkinase | function: activity, inhibited | PMID 8622681

Protein: Mos (Mos proto-oncogene, serine/threonine kinase)
Protein type: EC 2.7.11.1; KINASE; Kinase, protein; Oncoprotein; Protein kinase, Other; Protein kinase, Ser/Thr (non-receptor)
UniProt: P00536
